Pathway figure: Signaling UPR-mediated cell death
Paper: Orchestrating the unfolded protein response in health and disease. Randal J. Kaufman. J Clin Invest. 2002 Nov 15;110(10):1389-1398. PMC151822, F2
Text mining of the figure suggests these Homo sapiens genes: CSP3, TRAF2, ATF4, ATF6

Caption: Signaling UPR-mediated cell death. The activation of procaspase-12 is likely the major pathway that induces apoptosis in response to ER stress. Upon activation of the UPR, c-Jun-N-terminal inhibitory kinase (JIK) release from procaspase-12 permits clustering and activation of procaspase-12. Caspase-12 activates procaspase-9 to activate procaspase-3, the executioner of cell death. In addition, activated IRE1 binds JIK and recruits TRAF2, which signals through apoptosis-signaling kinase 1 (ASK1) and JNK to promote mitochondria-dependent apoptosis. In addition, in vitro studies suggest that localized calcium release from the ER activates m-calpain to cleave and activate procaspase-12. Upon UPR activation, procaspase-7 is activated and recruited to the ER membrane. Finally, IRE1, PERK, and ATF6 induce transcription of several genes encoding apoptotic functions, including CHOP/GADD153. CSP, caspase; pCSP, procaspase.
